Type: protein
Organism: Homo sapiens

Targets:
[this protein] up-regulates JNK (protein family) by binding. PMID 25290089
[this protein] up-regulates the activity of MAP3K7 by binding. PMID 14670075
[this protein] up-regulates p38 (protein family) by binding. PMID 25290089

Regulator: TAB3
Identifier: Q8N5C8
Protein name: TGF-beta-activated kinase 1 and MAP3K7-binding protein 3